ZNF257: pathway-derived functional interactions
Reactome functional interaction network. Organism: Homo sapiens.

- ZNF257 is acted on by [expression control] EP300.